N5-carboxyaminoimidazole ribonucleotide mutase (Phosphoribosylaminoimidazole carboxylase catalytic subunit, purE, UniProt P0AG18)

Organism: Escherichia coli K-12
EC: 5.4.99.18
Copies in the complex: 8

Reactions catalysed
N5-Carboxyaminoimidazole ribonucleotide => 5-amino-1-(5-phospho-D-ribosyl)imidazole-4-carboxylate
5-Phosphoribosyl-5-carboxyaminoimidazole => 5-amino-1-(5-phospho-D-ribosyl)imidazole-4-carboxylate

Function
Involved in 5-(carboxyamino)imidazole ribonucleotide mutase activity. This subunit can alone transform AIR to CAIR, but in association with purK, which possesses an ATPase activity, an enzyme complex is produced which is capable of converting AIR to CAIR efficiently under physiological condition.